Organism: Gloeothece citriformis (strain PCC 7424) (Cyanothece sp. (strain PCC 7424))

Sub-pathway: dUMP from dCTP (dUTP route)
Step 2 of 2: Deoxyuridine 5'-triphosphate nucleotidohydrolase, gene dut (PCC7424_0730), UniProt B7KFZ3, EC 3.6.1.23
  dUTP + H2O = dUMP + diphosphate + H(+) [RHEA:10248]
  Cofactors: Mg(2+)
  Function: This enzyme is involved in nucleotide metabolism: it produces dUMP, the immediate precursor of thymidine nucleotides and it decreases the intracellular concentration of dUTP so that uracil cannot be incorporated into DNA.
  Evidence for the pathway: by sequence model

Pathway: dUMP biosynthesis (pyrimidine metabolism) in Gloeothece citriformis (strain PCC 7424) (Cyanothece sp. (strain PCC 7424)).
